Pathway figure: Histone modifications drive neuroendocrine differentiation in prostate cancer
Paper: The mechanism of histone modifications in regulating enzalutamide sensitivity in advanced prostate cancer. Zhite Zhao, et al. Int J Biol Sci. 2025;21(6). PMC12035886, F2
Automatic matches of the figure's words to Homo sapiens gene names (unchecked): H19, EZH2, AR, STAT3

Caption: Histone modifications drive neuroendocrine differentiation in prostate cancer. AR pathway: lncRNA H19 activates AR signaling by binding to the PRC2 complex and regulating H3K27me3 and H3K4me3; lncRNA-p21 binds to EZH2 while interfering with PRC2 formation, and enhances methylation of STAT3; ENZ enhances the H3K4me3 and H3K9me2 in the promoter region of AR
